Pathway figure: Wnt signaling regulates the asymmetry of the larval seam cell divisions
Paper: The C. elegans embryonic fate specification factor EGL-18 (GATA) is reutilized downstream of Wnt signaling to maintain a population of larval progenitor cells. Lakshmi Gorrepati, et al. Worm. 2015 Jan-Mar;4(1):e996419. PMC4588385, F2
Candidate Homo sapiens genes, from OCR of the figure and alias matching: WNT5A, WNT6, WNT16, WNT8B, WNT1, WNT10A, WNT5B, WNT11, WNT9B, WNT4, WNT8A, WNT3A, WNT7A, WNT2B, WNT2, PHEX, WNT7B, WNT3, WNT10B, WNT9A

Caption: Wnt signaling regulates the asymmetry of the larval seam cell divisions. (A) In wild type animals, each seam cell divides once per larval stage to generate anterior hypodermal daughter (‘hyp’) that differentiates and a posterior daughter that maintains the seam cell fate (‘SC’) and the ability to divide further (vertical arrow). (B) When Wnt signaling pathway activity is reduced, seam cells are seen to divide symmetrically to generate 2 daughters that adopt the anterior ‘differentiated cell’ fate. (C) When Wnt signaling pathway activity is increased, seam cells are seen to divide symmetrically to generate 2 daughters that adopt the posterior 'progenitor cell' fate.
